Npr2 mouse PMID:23127564
Organism: Mus musculus
Type: Gene Ontology causal activity model

Activities:
1. activity of Nppc [direct assay: PMID 23127564]
   part of: c-di-GMP signaling [PMID 23127564]

2. activity of Npr2 [mutant phenotype: PMID 23127564]
   part of: c-di-GMP signaling [PMID 23127564]

3. activity of Npr2 [direct assay: PMID 23127564]
   occurs in: neuron projection [PMID 23127564]

4. activity of Npr2 [direct assay: PMID 23127564]
   occurs in: nucleus [PMID 23127564]

5. activity of Npr2 [direct assay: PMID 23127564]
   occurs in: cytoplasm [PMID 23127564]

6. activity of Npr2 [direct assay: PMID 23127564]
   occurs in: smooth muscle cell [PMID 23127564]

7. activity of Npr2 [direct assay: PMID 23127564]
   occurs in: intestine [PMID 23127564]

8. activity of Npr2 [direct assay: PMID 23127564]
   occurs in: blood vessel [PMID 23127564]

9. activity of Nppc [direct assay: PMID 23127564]
   part of: gastric emptying [PMID 23127564]

10. activity of Npr2 [mutant phenotype: PMID 23127564]
   part of: gastric emptying [PMID 23127564]

Gene products: Nppc, Npr2